resazurin
Homo sapiens, Comparative Toxicogenomics Database, MeSH C005843

Interactions in context:
- NQO1 protein results in increased reduction of resazurin metabolite (PMID 29281794)
